# Deuruxolitinib
KEGG drug group DG03114

[Class]
- Anti-inflammatory
- DG01985  Disease modifying anti-rheumatic drug (DMARD)
- DG02020  JAK inhibitor
- Metabolizing enzyme substrate
- DG01892  CYP1A2 substrate
- DG01642  CYP2C9 substrate
- DG01633  CYP3A/CYP3A4 substrate
- DG02913  CYP3A4 substrate

[Members]
- D11866  Deuruxolitinib (USAN)
- D11867  Deuruxolitinib phosphate (USAN)  <US>

[Comment]
- ATC code: L04AF09
